Possible Homo sapiens genes, matched automatically to the figure's text: CD22, CD72, SYK, BCR, LYN, BLNK, BTK, GRB2, ELL, BCL10, CD81, CD19

Caption: Genes and processes involved in the 04662.B cell receptor signalling pathway. The colour scale corresponds to log(FC) value, where FC stands for gene expression fold change when comparing samples from preterm to term neonates.
Paper: Comparative Analysis of Global Gene Expression and Complement Components Levels in Umbilical Cord Blood from Preterm and Term Neonates: Implications for Significant Downregulation of Immune Response Pathways related to Prematurity. Dorota Gródecka-Szwajkiewicz, et al. Int J Med Sci. 2020;17(12):1840-1853. PMC7378668, F7
Pathway figure: Genes and processes involved in the 04662.B cell receptor signalling pathway
